Pathway figure: Schematic summary of baicalin-driven regulation of autophagy and inflammation during Mtb infection
Paper: Antimycobacterial and Anti-inflammatory Mechanisms of Baicalin via Induced Autophagy in Macrophages Infected with Mycobacterium tuberculosis. Qingwen Zhang, et al. Front Microbiol. 2017;8:2142. PMC5673628, F12
Candidate Homo sapiens genes, from OCR of the figure and alias matching: MTOR, NLRP3, IL16

Caption: Schematic summary of baicalin-driven regulation of autophagy and inflammation during Mtb infection. Baicalin inhibits the phosphorylation of Akt, thus inducing the activation of autophagy through PI3K/Akt/mTOR signaling pathways leading to bactericidal and inflammasome-inhibitory effect. Furthermore, baicalin inhibits the PI3K/Akt/NF-κB pathway contributing to the inhibitory effect on NLRP3 inflammasome activation.
